Organism: Exiguobacterium artemiae (strain DSM 17290 / CCUG 55495 / CIP 109462 / JCM 13490 / 255-15) (Exiguobacterium sibiricum)

Regulator: Arginine repressor, gene argR (Exig_0910), UniProt B1YLQ7
  Location: Cytoplasm
  Function: Regulates arginine biosynthesis genes.

Sub-pathway: N(2)-acetyl-L-ornithine from L-glutamate
Step 3 of 4: N-acetyl-gamma-glutamyl-phosphate reductase, gene argC (Exig_0568), UniProt B1YJL9, EC 1.2.1.38
  N-acetyl-L-glutamate 5-semialdehyde + phosphate + NADP(+) = N-acetyl-L-glutamyl 5-phosphate + NADPH + H(+) [RHEA:21588]
  Location: Cytoplasm
  Evidence for the pathway: by sequence model

Sub-pathway: carbamoyl phosphate from bicarbonate
Step 1 of 1: Carbamoyl phosphate synthase large chain, gene carB (Exig_1943), UniProt B1YIR9, EC 6.3.4.16, 6.3.5.5
  hydrogencarbonate + L-glutamine + 2 ATP + H2O = carbamoyl phosphate + L-glutamate + 2 ADP + phosphate + 2 H(+) [RHEA:18633]
  hydrogencarbonate + NH4(+) + 2 ATP = carbamoyl phosphate + 2 ADP + phosphate + 2 H(+) [RHEA:18029]
  Cofactors: Mg(2+), Mn(2+)
  Function: Large subunit of the glutamine-dependent carbamoyl phosphate synthetase (CPSase). CPSase catalyzes the formation of carbamoyl phosphate from the ammonia moiety of glutamine, carbonate, and phosphate donated by ATP, constituting the first step of 2 biosynthetic pathways, one leading to arginine and/or urea and the other to pyrimidine nucleotides. The large subunit (synthetase) binds the substrates ammonia (free or transferred from glutamine from the small subunit), hydrogencarbonate and ATP and carries out an ATP-coupled ligase reaction, activating hydrogencarbonate by forming carboxy phosphate which reacts with ammonia to form carbamoyl phosphate.
  Evidence for the pathway: by sequence model

Sub-pathway: L-arginine from L-ornithine and carbamoyl phosphate
Step 2 of 3: Argininosuccinate synthase, gene argG (Exig_0483), UniProt B1YJ35, EC 6.3.4.5
  L-citrulline + L-aspartate + ATP = 2-(N(omega)-L-arginino)succinate + AMP + diphosphate + H(+) [RHEA:10932]
  Location: Cytoplasm
  Evidence for the pathway: by sequence model
Step 3 of 3: Argininosuccinate lyase, gene argH (Exig_0484), UniProt B1YJ36, EC 4.3.2.1
  2-(N(omega)-L-arginino)succinate = fumarate + L-arginine [RHEA:24020]
  Location: Cytoplasm
  Evidence for the pathway: by sequence model

Pathway: L-arginine biosynthesis (amino-acid biosynthesis) in Exiguobacterium artemiae (strain DSM 17290 / CCUG 55495 / CIP 109462 / JCM 13490 / 255-15) (Exiguobacterium sibiricum).
